Negative-feedback loop linking NAD+/SIRT1 with the Clock network
Clock genes and metabolic disease. Biliana Marcheva, et al. J Appl Physiol (1985). 2009 Nov;107(5):1638-1646. PMC2777795, F2

Negative-feedback loop linking NAD+/SIRT1 with the Clock network. NAMPT, the rate-limiting enzyme in NAD biosynthesis, oscillates in a circadian pattern under the transcriptional control of the CLOCK:BMAL1 heterodimer. Alterations in NAMPT drive oscillation in NAD biosynthesis, which in turn modulates the nutrient responsive deacetylase SIRT1. SIRT1 plays an important role in energy homeostasis and has recently been discovered to function in the control of the circadian clock. SIRT1 activity, dependent on the metabolic state of the cell, inhibits CLOCK:BMAL1 activity and prevents the transcription of both circadian and metabolic downstream target genes. The CLOCK:BMAL1-NAMPT-SIRT1 pathway comprises a novel metabolic feedback that may integrate the daily cycles of activity, feeding, and energy homeostasis. Ac, acetyl.

Text mining of the figure suggests these Homo sapiens genes: CLOCK, BMAL1, NAMPT, SIRT1
